ModelSEED biochemistry: compounds

Bis(glutathionyl)spermine disulfide (cpd16378): formula C30H56N10O10S2, charge 2, mass 780.0; SMILES [NH3+][C@@H](CCC(=O)N[C@H]1CSSC[C@H](NC(=O)CC[C@H]([NH3+])C(=O)[O-])C(=O)NCC(=O)NCCC[NH2+]CCCC[NH2+]CCCNC(=O)CNC1=O)C(=O)[O-]; InChIKey DPWWQTWIXQZMCE-CMOCDZPBSA-P; KEGG C16564; reaction: NADP + Bis(glutathionyl)spermine <=> NADPH + H+ + Bis(glutathionyl)spermine disulfide (rxn12046)
Homotrypanothione disulfide (cpd16382): formula C28H50N9O10S2, charge 1, mass 736.0; SMILES [NH3+][C@@H](CCC(=O)N[C@H]1CSSC[C@H](NC(=O)CC[C@H]([NH3+])C(=O)[O-])C(=O)NCC(=O)NCCC[NH2+]CCCCCNC(=O)CNC1=O)C(=O)[O-]; InChIKey RNFGJWAPSRFYAS-MUGJNUQGSA-O; KEGG C16568; reaction: NADP + Homotrypanothione <=> NADPH + H+ + Homotrypanothione disulfide (rxn12047)
3,5-Dimethyl-4-aminophenol (cpd16384): formula C8H11NO, charge 0, mass 137.0; SMILES Cc1cc(O)cc(C)c1N; InChIKey GCWYXRHXGLFVFE-UHFFFAOYSA-N; synonyms 4-Hydroxy-2,6-dimethylaniline; KEGG C16570; reaction: 2,6-DMA => 3,5-Dimethyl-4-aminophenol (rxn11829)
2-Amino-3-methylbenzate (cpd16385): formula C20H44N7O5S, charge 3, mass 494.0; reaction: 2,6-DMA <=> 2-Amino-3-methylbenzate (rxn11830)
3'-Hydroxyropivacaine (cpd16387): formula C17H27N2O2, charge 1, mass 290.0; SMILES CCC[NH+]1CCCC[C@H]1C(=O)Nc1c(C)ccc(O)c1C; InChIKey IXOVDWXTIIYVOJ-AWEZNQCLSA-O; KEGG C16573
4'-Hydroxyropivacaine (cpd16388): formula C17H27N2O2, charge 1, mass 290.0; SMILES CCC[NH+]1CCCC[C@H]1C(=O)Nc1c(C)cc(O)cc1C; InChIKey BWDXZCNWLNJBBI-HNNXBMFYSA-O; KEGG C16574
(S)-2',6'-Pipecoloxylidide (cpd16389): formula C14H21N2O, charge 1, mass 232.0; SMILES Cc1cccc(C)c1NC(=O)[C@@H]1CCCC[NH2+]1; InChIKey SILRCGDPZGQJOQ-LBPRGKRZSA-O; KEGG C16575
Codeine-6-glucuronide (cpd16391): formula C24H29NO9, charge 0, mass 474.0; SMILES COc1ccc2c3c1O[C@H]1[C@@H](O[C@@H]4O[C@H](C(=O)[O-])[C@@H](O)[C@H](O)[C@H]4O)C=C[C@H]4[C@@H](C2)[NH+](C)CC[C@@]341; InChIKey CRWVOYRJXPDBPM-HSCJLHHPSA-N; KEGG C16577; reaction: UDPglucuronate + Codeine <=> UDP + H+ + Codeine-6-glucuronide (rxn11789)
Morphine-6-glucuronide (cpd16392): formula C23H27NO9, charge 0, mass 460.0; SMILES C[NH+]1CC[C@]23c4c5ccc(O)c4O[C@H]2[C@@H](O[C@@H]2O[C@H](C(=O)[O-])[C@@H](O)[C@H](O)[C@H]2O)C=C[C@H]3[C@H]1C5; InChIKey GNJCUHZOSOYIEC-GAROZEBRSA-N; KEGG C16578; reaction: UDPglucuronate + Morphine <=> UDP + H+ + Morphine-6-glucuronide (rxn11791)
2-Hydroxyfelbamate (cpd16393): formula C11H14N2O5, charge 0, mass 254.0; SMILES NC(=O)OCC(O)(COC(N)=O)c1ccccc1; InChIKey VTXNIAJKDLEHGX-UHFFFAOYSA-N; KEGG C16582; reaction: NADPH + O2 + H+ + Felbamate => H2O + NADP + 2-Hydroxyfelbamate (rxn11832)
p-Hydroxyfelbamate (cpd16394): formula C11H14N2O5, charge 0, mass 254.0; SMILES NC(=O)OCC(COC(N)=O)c1ccc(O)cc1; InChIKey PXBZEVLDFAKFLV-UHFFFAOYSA-N; KEGG C16584; reaction: NADPH + O2 + H+ + Felbamate => H2O + NADP + p-Hydroxyfelbamate (rxn11831)
1-Hydroxypentane-1,2,5-tricarboxylate (cpd16403): formula C8H9O7, charge -3, mass 217.0; BiGG tih2cit; reaction: NAD + 1-Hydroxypentane-1,2,5-tricarboxylate <=> NADH + CO2 + 2-Oxopimelate (rxn11745)
1-Hydroxyhexane-1,2,6-tricarboxylate (cpd16404): formula C9H11O7, charge -3, mass 231.0; BiGG tih3cit; reaction: NAD + 1-Hydroxyhexane-1,2,6-tricarboxylate <=> NADH + CO2 + 2-Oxosuberate (rxn11746)
2H-Dibenz[b,f]azepin-2-one (cpd16409): formula C14H9NO, charge 0, mass 207.0; SMILES O=c1ccc2nc3ccccc3ccc-2c1; InChIKey CVKDTTCYQAJIAC-UHFFFAOYSA-N; KEGG C16605; reaction: 2-Hydroxyiminostilbene => 2 H+ + 2H-Dibenz[b,f]azepin-2-one (rxn11847)
Carbamazepine-o-quinone (cpd16410): formula C15H10N2O3, charge 0, mass 266.0; SMILES NC(=O)n1c2cc(=O)c(=O)cc-2ccc2ccccc21; InChIKey GONNJNYLBPEEPH-UHFFFAOYSA-N; KEGG C16606; reaction: 2,3-Dihydroxycarbamazepine => 2 H+ + Carbamazepine-o-quinone (rxn11844)
Citalopram propionic acid (cpd16414): formula C18H13FNO3, charge -1, mass 310.0; SMILES N#Cc1ccc2c(c1)COC2(CCC(=O)[O-])c1ccc(F)cc1; InChIKey JSYNRZJODZWUKX-UHFFFAOYSA-M; KEGG C16610; BiGG citalppa; reaction: H2O + O2 + Citalopram aldehyde => H2O2 + H+ + Citalopram propionic acid (rxn11876)
Citalopram alcohol (cpd16415): formula C19H18FNO2, charge 0, mass 311.0; SMILES N#Cc1ccc2c(c1)COC2(CCCCO)c1ccc(F)cc1; InChIKey PWOQCUKWOSNQHT-UHFFFAOYSA-N; KEGG C16611
6-Methylthioguanosine monophosphate (cpd16424): formula C11H14N5O7PS-2, charge -2, mass 392.0; SMILES CSc1nc(N)nc2c1ncn2[C@@H]1O[C@H](COP(=O)([O-])[O-])[C@@H](O)[C@H]1O; InChIKey QJRQZGPABIMRAZ-KQYNXXCUSA-L; KEGG C16620; reaction: S-Adenosyl-L-methionine + 6-Thioguanosine monophosphate <=> S-Adenosyl-homocysteine + 6-Methylthioguanosine monophosphate (rxn11774)
Diacetylhydrazine (cpd16426): formula C4H8N2O2, charge 0, mass 116.0; SMILES CC(=O)NNC(C)=O; InChIKey ZLHNYIHIHQEHJQ-UHFFFAOYSA-N; synonyms N,N'-Diacetylhydrazine; KEGG C16622; reaction: Acetyl-CoA + Acetylhydrazine => CoA + Diacetylhydrazine (rxn11778)
Isonicotinylglycine (cpd16427): formula C8H7N2O3, charge -1, mass 179.0; SMILES O=C([O-])CNC(=O)c1ccncc1; InChIKey HKCLSDCBERVTCT-UHFFFAOYSA-M; synonyms Isonicotinuric acid; KEGG C16623; reaction: Glycine + Isonicotinic acid <=> H2O + Isonicotinylglycine (rxn11780)
Isoniazid pyruvate (cpd16428): formula C9H8N3O3, charge -1, mass 206.0; SMILES C/C(=N\NC(=O)c1ccncc1)C(=O)[O-]; InChIKey ZGGPNDKKJIWQJU-IZZDOVSWSA-M; KEGG C16624; reaction: Pyruvate + Isoniazid => H2O + Isoniazid pyruvate (rxn11781)
Isoniazid alpha-ketoglutaric acid (cpd16429): formula C11H9N3O5, charge -2, mass 263.0; SMILES O=C([O-])CC/C(=N\NC(=O)c1ccncc1)C(=O)[O-]; InChIKey CCBSJXHUMYNUKH-MDWZMJQESA-L; KEGG C16625; reaction: 2-Oxoglutarate + Isoniazid => H2O + Isoniazid alpha-ketoglutaric acid (rxn11782)
Albendazole sulfone (cpd16430): formula C12H15N3O4S, charge 0, mass 297.0; SMILES CCCS(=O)(=O)c1ccc2[nH]c(NC(=O)OC)nc2c1; InChIKey CLSJYOLYMZNKJB-UHFFFAOYSA-N; KEGG C16626
Albendazole-2-aminosulfone (cpd16431): formula C10H13N3O2S, charge 0, mass 239.0; SMILES CCCS(=O)(=O)c1ccc2[nH]c(N)nc2c1; InChIKey WTPBIYSMFKUQKY-UHFFFAOYSA-N; KEGG C16627
Albendazole-beta-hydroxysulphone (cpd16432): formula C12H15N3O5S, charge 0, mass 313.0; SMILES COC(=O)Nc1nc2cc(S(=O)(=O)CC(C)O)ccc2[nH]1; InChIKey HXRHOFREEVMBGY-UHFFFAOYSA-N; KEGG C16628
Albendazole-gamma-hydroxysulphone (cpd16433): formula C12H15N3O5S, charge 0, mass 313.0; SMILES COC(=O)Nc1nc2cc(S(=O)(=O)CCCO)ccc2[nH]1; InChIKey OZBZMHKHSDPUGF-UHFFFAOYSA-N; KEGG C16629
alpha-Fluoro-beta-alanine (cpd16436): formula C3H6FNO2, charge 0, mass 107.0; SMILES [NH3+]CC(F)C(=O)[O-]; InChIKey OJQNRNQELNLWHH-UHFFFAOYSA-N; synonyms 3-Amino-2-fluoropropionic acid; KEGG C16632; BiGG aflbala; reaction: H2O + 2 H+ + 2-Fluoro-3-ureidopropionic acid => CO2 + NH3 + alpha-Fluoro-beta-alanine (rxn11756)
CAI-1 (cpd16444): formula C13H26O2, charge 0, mass 214.0; SMILES CCCCCCCCCC(=O)[C@@H](O)CC; InChIKey OWRHIIOUJRCXDH-LBPRGKRZSA-N; synonyms (S)-3-hydroxytridecan-4-one; Cholerae autoinducer-1; KEGG C16640; MetaCyc CPD-10786; reaction: NADP + CAI-1 <=> NADPH + H+ + DK-CAI-1 (rxn46280)
Morphine-3-glucuronide (cpd16446): formula C23H27NO9, charge 0, mass 460.0; SMILES C[NH+]1CC[C@]23c4c5ccc(O[C@@H]6O[C@H](C(=O)[O-])[C@@H](O)[C@H](O)[C@H]6O)c4O[C@H]2[C@@H](O)C=C[C@H]3[C@H]1C5; InChIKey WAEXKFONHRHFBZ-ZXDZBKESSA-N; KEGG C16643; reaction: UDPglucuronate + Morphine <=> UDP + H+ + Morphine-3-glucuronide (rxn11790)
1-(3,4-Dimethoxyphenyl)ethane-1,2-diol (cpd16447): formula C10H14O4, charge 0, mass 198.0; SMILES COc1ccc(C(O)CO)cc1OC; InChIKey KFMXFWBXSCYUCM-UHFFFAOYSA-N; synonyms 1-(3,4-dimethoxylphenyl)ethane-1,2-diol; KEGG C16644; MetaCyc CPD-5702; reaction: H2O2 + 1,2-Bis(3,4-dimethoxyphenyl)propane-1,3-diol => H2O + Veratraldehyde + 1-(3,4-Dimethoxyphenyl)ethane-1,2-diol (rxn11608)
N,N-Diethylglycine (cpd16449): formula C6H13NO2, charge 0, mass 131.0; SMILES CC[NH+](CC)CC(=O)[O-]; InChIKey SGXDXUYKISDCAZ-UHFFFAOYSA-N; KEGG C16647; BiGG degly; reaction: H2O + Lidocaine <=> H+ + 2,6-DMA + N,N-Diethylglycine (rxn11828)
3-Keto-VPA (cpd16454): formula C8H13O3, charge -1, mass 157.0; SMILES CCCC(C(=O)[O-])C(=O)CC; InChIKey PPYHXKUZTSZTQU-UHFFFAOYSA-M; synonyms 2-n-Propyl-3-oxopentanoic acid; 3-Oxovalproic acid; KEGG C16652; reaction: 3-OH-VPA => 2 H+ + 3-Keto-VPA (rxn11862)
3-Ene-VPA (cpd16456): formula C8H13O2, charge -1, mass 141.0; SMILES C/C=C\C(CCC)C(=O)[O-]; InChIKey WTMAHJABDOHPDJ-HYXAFXHYSA-M; synonyms 2-n-Propyl-3-pentenoic acid; 3-En-valproic acid; KEGG C16654; reaction: Valproic acid <=> 2 H+ + 3-Ene-VPA (rxn11864)
2,4-Diene-VPA (cpd16458): formula C8H11O2, charge -1, mass 139.0; SMILES C=C/C=C(\CCC)C(=O)[O-]; InChIKey UUILWXIBBZVJDU-FNORWQNLSA-M; synonyms 2-Propyl-2,4-pentadienoic acid; KEGG C16656; reaction: 4-Ene-VPA <=> 2 H+ + 2,4-Diene-VPA (rxn11856)
2-PSA (cpd16459): formula C7H10O4, charge -2, mass 158.0; SMILES CCCC(CC(=O)[O-])C(=O)[O-]; InChIKey QLTZBYGZXPKHLF-UHFFFAOYSA-L; synonyms 2-Propylsuccinic acid; KEGG C16657; reaction: 4-Keto-VPA => 2-PSA (rxn11860)
2-PGA (cpd16460): formula C8H12O4, charge -2, mass 172.0; SMILES CCCC(CCC(=O)[O-])C(=O)[O-]; InChIKey IFNXFIJXYVEYLF-UHFFFAOYSA-L; synonyms 2-Propylglutaric acid; KEGG C16658; reaction: 5-OH-VPA => 2-PGA (rxn11861)
dinor-LAAM (cpd16463): formula C21H28NO2, charge 1, mass 326.0; SMILES CC[C@H](OC(C)=O)C(C[C@H](C)[NH3+])(c1ccccc1)c1ccccc1; InChIKey FYQILXMAOLDNOY-JXFKEZNVSA-O; synonyms L-alpha-Acetyl-N,N-dinormethadol; KEGG C16662; reaction: nor-LAAM => 2 H+ + dinor-LAAM (rxn11869)
Polynucleotide 5'-diphosphate (cpd16469): formula C15H23O22P4R3, charge -4, mass 172.0; KEGG C16669; reaction: H2O + 7-Methylguanosine 5'-triphospho-5'-polynucleotide <=> H+ + 7-Methylguanosine 5'-phosphate + Polynucleotide 5'-diphosphate (rxn39459)
Benzylpenicilloic acid (cpd16471): formula C16H18N2O5S, charge -2, mass 350.0; SMILES CC1(C)S[C@H]([C@H](NC(=O)Cc2ccccc2)C(=O)[O-])N[C@H]1C(=O)[O-]; InChIKey HCYWNSXLUZRKJX-RWMBFGLXSA-L; KEGG C16672; reaction: H+ + Benzylpenicilloic acid => H2O + Penicillin G (rxn11599)
Isoglutamine (cpd16472): formula C5H10N2O3, charge 0, mass 146.0; SMILES NC(=O)C([NH3+])CCC(=O)[O-]; InChIKey AEFLONBTGZFSGQ-UHFFFAOYSA-N; synonyms 4,5-Diamino-5-oxopentanoic acid; DL-Isoglutamine; KEGG C16673; reaction: Isoglutamine => H2O + Formylisoglutamine (rxn11630)
N6-Alkylaminopurine-9-beta-D-glucoside (cpd16474): formula C11H14N5O5R, charge 0, mass 297.0; SMILES *Nc1ncnc2c1ncn2[C@@H]1O[C@H](CO)[C@@H](O)[C@H](O)[C@H]1O; KEGG C16676; reaction: UDP-glucose + N6-Alkylaminopurine <=> UDP + H+ + N6-Alkylaminopurine-9-beta-D-glucoside (rxn11880)
all-trans-4-Oxoretinoic acid (cpd16476): formula C20H25O3, charge -1, mass 313.0; SMILES CC1=C(/C=C/C(C)=C/C=C/C(C)=C/C(=O)[O-])C(C)(C)CCC1=O; InChIKey GGCUJPCCTQNTJF-FRCNGJHJSA-M; synonyms 15-oxido-4-oxoretinal; 4-oxo-all-trans-retinoate; 4-oxo-atRA; 4-oxoretinoate; all-trans-4-oxoretinoate; KEGG C16678; ChEBI 134186; reaction: UDPglucuronate + all-trans-4-Oxoretinoic acid <=> UDP + all-trans-4-oxoretinoate 1-O-(beta-D-glucuronate) (rxn53967)
4-Oxoretinol (cpd16481): formula C20H28O2, charge 0, mass 300.0; SMILES CC1=C(/C=C/C(C)=C/C=C/C(C)=C/CO)C(C)(C)CCC1=O; InChIKey PLIUCYCUYQIBDZ-RMWYGNQTSA-N; synonyms 4-ketoretinol; 4-oxo-ROL; all-trans-4-oxoretinol; KEGG C16683; ChEBI 44597; reaction: NAD + 4-Oxoretinol <=> NADH + H+ + all-trans-4-oxoretinal (rxn54903)
Phosphomannan mannosephosphate (cpd16482): formula C48H82O47P2, charge -2, mass 173.0; KEGG C16687; reaction: GDP-mannose + Phosphomannan <=> H+ + GMP + Phosphomannan mannosephosphate (rxn11581)
5-L-Glutamyl-D-glutamyl-peptide (cpd16483): formula C10H15N3O6R, charge -1, mass 273.0; SMILES *NC(=O)CC[C@@H](NC(=O)CC[C@H]([NH3+])C(=O)[O-])C(=O)[O-]; synonyms gamma-L-Glutamyl-D-glutamyl-peptide; KEGG C16690; reaction: L-Glutamine + D-Glutamyl-peptide <=> NH3 + 5-L-Glutamyl-D-glutamyl-peptide (rxn11585)
DNA 2,6-diamino-5-formamido-3,4-dihydro-4-oxopyrimidine (cpd16484): formula C20H28N5O18P3R2, charge -4, mass 315.0; KEGG C16691; reaction: DNA 2,6-diamino-5-formamido-3,4-dihydro-4-oxopyrimidine <=> H2O + DNA containing guanine (rxn11912)